Text mining of the figure suggests these Homo sapiens genes: GRK2, GRK7, GRK3, GRK4, MAPK11, CACNA1E, MAPK13, MAPK9, PRKAR1B, MAPK10, PRKAR2B, MAPK8, GRK5, PRKAR2A, PRKACG, GRK1, MAPK3, GRK6, PRKACA, MAPK1, PRKAR1A, MAPK12, PRKACB, MAPK14

Caption: As shown in , activation of the β2AR induces bronchorelaxation (i.e. a beneficial effect) via its activation of the adenylyl cyclase-cAMP-PKA pathway. In this Figure, parallel deleterious effects are highlighted whereby the activation of β2ARs are controlled by βarrestins. As shown in the left hand side pathway in this figure, following exposure to β2 agonists, β2ARs are phosphorylated by G Protein Coupled Receptor Kinases (GRKs) and rapidly desensitized meaning that regardless of continued β2 agonist presence, cAMP production is diminished. GRK regulates β2AR activity in part by uncoupling the β2AR from the Gα subunit of the G protein but also by promoting the binding of βarrestin molecules to the β2AR. βarrestin physically blocks further β2AR and Gα subunit interaction and hence further prevents the beneficial, pro-relaxant signalling pathway shown in and also, in shortened form, on the right hand side of this diagram. However, the GRK- and βarrestin-mediated effects on cAMP signalling are not the only deleterious effects. βarrestin acts as a scaffold protein bringing together other molecules and initiating signalling via pathways not involving G-proteins for example the MAPK pathway.
Paper: β2-agonists. Charlotte K. Billington, et al. Handb Exp Pharmacol. ;237:23-40. PMC5480238, Figure 2
Pathway figure: B2-agonists
